EC 1.1.2.4: D-lactate dehydrogenase (cytochrome)

Reaction catalysed:
- (R)-lactate + 2 Fe(III)-[cytochrome c] = 2 Fe(II)-[cytochrome c] + pyruvate + 2 H(+)
Other names: D-lactate ferricytochrome c oxidoreductase; lactic acid dehydrogenase
Class: Oxidoreductases (EC 1.-.-.-) > Acting on the CH-OH group of donors (EC 1.1.-.-) > With a cytochrome as acceptor (EC 1.1.2.-)
Rhea reactions: (R)-lactate + 2 Fe(III)-[cytochrome c] = 2 Fe(II)-[cytochrome c] + pyruvate + 2 H(+) (RHEA:13521)
Cofactors recorded on its proteins: FAD (6), Zn(2+) (1)

Swiss-Prot proteins (6 in 4 organisms):
- Arabidopsis thaliana (Mouse-ear cress): DLD (Q94AX4)
- Kluyveromyces lactis (strain ATCC 8585 / CBS 2359 / DSM 70799 / NBRC 1267 / NRRL Y-1140 / WM37) (Yeast) (Candida sphaerica): DLD1 (Q12627)
- Saccharomyces cerevisiae (strain ATCC 204508 / S288c) (Baker's yeast): DLD1 (P32891), DLD2 (P46681), DLD3 (P39976)
- Schizosaccharomyces pombe (strain 972 / ATCC 24843) (Fission yeast): SPBC713.03 (Q9C1X2)
